Organism: Salmonella typhi

Sub-pathway: protein N(6)-(lipoyl)lysine from lipoate
Step 1 of 2: Lipoate-protein ligase A, gene lplA (STY4923), UniProt Q8Z0U0, EC 6.3.1.20
  L-lysyl-[lipoyl-carrier protein] + (R)-lipoate + ATP = N(6)-[(R)-lipoyl]-L-lysyl-[lipoyl-carrier protein] + AMP + diphosphate + H(+) [RHEA:49288]
  Location: Cytoplasm
  Function: Catalyzes both the ATP-dependent activation of exogenously supplied lipoate to lipoyl-AMP and the transfer of the activated lipoyl onto the lipoyl domains of lipoate-dependent enzymes.
  Evidence for the pathway: by sequence model
Step 2 of 2: Lipoate-protein ligase A, gene lplA (STY4923), UniProt Q8Z0U0, EC 6.3.1.20
  L-lysyl-[lipoyl-carrier protein] + (R)-lipoate + ATP = N(6)-[(R)-lipoyl]-L-lysyl-[lipoyl-carrier protein] + AMP + diphosphate + H(+) [RHEA:49288]
  Location: Cytoplasm
  Function: Catalyzes both the ATP-dependent activation of exogenously supplied lipoate to lipoyl-AMP and the transfer of the activated lipoyl onto the lipoyl domains of lipoate-dependent enzymes.
  Evidence for the pathway: by sequence model

Pathway: protein lipoylation via exogenous pathway (protein modification) in Salmonella typhi.
